Relations of Homo sapiens POLL in PhosphoSitePlus, through Pathway Commons

POLL has its phosphorylation controlled by ATM [PMID 28109743]; CDK2 [PMID 18688254, 24275569]; PRKDC [PMID 28109743].